MNXR149266: R05666

Reaction: 4-methylphenol = toluene
Not balanced or not checked.
Compounds:
- 4-methylphenol (MNXM828; chebi:17847), C7H8O, charge 0, SMILES CC1=CC=C(O)C=C1
- toluene (MNXM889; chebi:17578), C7H8, charge 0, SMILES CC1=CC=CC=C1

The same reaction in each source database:
- ModelSEED rxn03937 (R05666): Toluol = p-Cresol
